Organism: Homo sapiens
Source: PhosphoSitePlus regulatory sites

Modified sites with a known effect (1):
- T7 phosphorylation: _MASRGAtRPNGPNT | function: intracellular localization | process: cell motility, induced; cytoskeletal reorganization | PMID 24872409

Protein: RAB5A (RAB5A, member RAS oncogene family)
Protein type: G protein; G protein, monomeric; G protein, monomeric, Rab; Motility/polarity/chemotaxis
UniProt: P20339
